glmS regulon
Clostridium sp. OhILAs, RegPrecise 3

Biological process: Amino sugar metabolism
Effector: Glucosamine-6-phosphate
Regulator family: RF00234
Regulog: glmS - Clostridiaceae
Regulator type: RNA regulatory element
Size: 1 genes in 1 operons
Method: comparative genomics reconstruction; positions are relative to the first gene's start codon

Regulated operons:
Operon glmS
  Element: AATTTAATGAAAAGC... at -319 (score 107.3)
  glmS (Clos_2836): Glucosamine--fructose-6-phosphate aminotransferase [isomerizing] (EC 2.6.1.16)
